EC 2.3.1.261: (4-hydroxyphenyl)alkanoate synthase (BRENDA)
Reaction: + 8 malonyl-CoA + 16 NADPH + 16 H+ = + 8 CO2 + 8 CoA + 16 NADP+ + 8 H2O
Synonyms: 4-hydroxyphenylalkanoate synthase, msl7, PKS1, Pks15, Pks15/1, type I PKS
MetaCyc pathways: phenolphthiocerol biosynthesis

Sirakova, T.D.; Thirumala, A.K.; Dubey, V.S.; Sprecher, H.; Kolattukudy, P.E. The Mycobacterium tuberculosis pks2 gene encodes the synthase for the hepta- and octamethyl-branched fatty acids required for sulfolipid synthesis (2001), J. Biol. Chem., 276, 16833-16839.
Organisms: Mycobacterium tuberculosis
Function: physiological function (comparison of amino acid sequence homology relationships among the mas-like (msl) genes and their domain organization in Mycobacterium tuberculosis)
Names used: msl7

Sirakova, T.D.; Dubey, V.S.; Cynamon, M.H.; Kolattukudy, P.E. Attenuation of Mycobacterium tuberculosis by disruption of a mas-like gene or a chalcone synthase-like gene, which causes deficiency in dimycocerosyl phthiocerol synthesis (2003), J. Bacteriol., 185, 2999-3008.
Organisms: Mycobacterium tuberculosis, Mycobacterium tuberculosis H37Rv
Protein: pks1 (P96285) [Mycobacterium tuberculosis, Mycobacterium tuberculosis H37Rv]
Function: physiological function (a gene disruption mutant is not able to produce dimycocerosyl phthiocerol, although it can produce mycocerosic acids. The mutant is attenuated in a murine model, supporting the hypothesis that dimycocerosyl phthiocerol is a virulence factor) [Mycobacterium tuberculosis]
Names used: msl7 [Mycobacterium tuberculosis]; PKS1 [Mycobacterium tuberculosis]; Pks15 [Mycobacterium tuberculosis]

Simeone, R.; Constant, P.; Guilhot, C.; Daffe, M.; Chalut, C. Identification of the missing trans-acting enoyl reductase required for phthiocerol dimycocerosate and phenolglycolipid biosynthesis in Mycobacterium tuberculosis (2007), J. Bacteriol., 189, 4597-4602.
Organisms: Mycobacterium tuberculosis, Mycobacterium tuberculosis H37Rv
Function: physiological function (4-hydroxybenzoic acid-AMP ligase FadD22 catalyzes the activation of 4-hydroxybenzoic acid and its subsequent transfer onto PKS15/1, to yield 4-hydroxyphenylalkanoate. This latter lipid is then activated by 4-hydroxyphenylalkanoate adenylyltransferase FadD29 and transferred onto PpsA. Overview on biosynthesis of phthiocerol and phthiodiolone dimycocerosates) [Mycobacterium tuberculosis]
Names used: Pks15/1 [Mycobacterium tuberculosis]

Constant, P.; Perez, E.; Malaga, W.; Laneelle, M.A.; Saurel, O.; Daffe, M.; Guilhot, C. Role of the pks15/1 gene in the biosynthesis of phenolglycolipids in the Mycobacterium tuberculosis complex. Evidence that all strains synthesize glycosylated p-hydroxybenzoic methyl esters and that strains devoid of phenolglycolipids harbor a frameshift (2002), J. Biol. Chem., 277, 38148-38158.
Organisms: Mycobacterium tuberculosis, Mycobacterium tuberculosis variant bovis
Protein: pks15 (P96284), pks1 (P96285) [Mycobacterium tuberculosis]
Natural substrates and products: 4-hydroxybenzoyl-[4-hydroxyphenylalkanoate synthase] + 8 malonyl-CoA + 16 NADPH + 16 H+ -> 17-(4-hydroxyphenyl)heptadecanoyl-[4-hydroxyphenylalkanoate synthase] + 8 CO2 + 8 CoA + 16 NADP+ + 8 H2O [Mycobacterium tuberculosis]; 4-hydroxybenzoyl-[4-hydroxyphenylalkanoate synthase] + 9 malonyl-CoA + 18 NADPH + 18 H+ + holo-[4-hydroxyphenylalkanoate synthase] -> 19-(4-hydroxyphenyl)nonadecanoyl-[4-hydroxyphenylalkanoate synthase] + 9 CO2 + 9 CoA + 18 NADP+ + 9 H2O [Mycobacterium tuberculosis]
Function: physiological function (a single open reading frame for pks15/1 is found in Mycobacterium bovis BCG. Disruption of the pks15/1 gene leads to the abolition of the synthesis of type-specific phenolphthiocerol glycolipid) [Mycobacterium tuberculosis variant bovis]; physiological function (polyketide synthase gene pks1 is involved in the elongation of 4hydroxybenzoic acid derivatives to form p-hydroxyphenylalkanoates, which in turn are converted, presumably by the PpsA-E synthase, to phenolphthiocerol derivatives. All the strains of Mycobacterium tuberculosis examined and deficient in the production of phenolphthiocerol derivatives are natural mutants with a frameshift mutation in pks1) [Mycobacterium tuberculosis]; physiological function (polyketide synthase gene pks15 is involved in the elongation of 4-hydroxybenzoic acid derivatives to form p-hydroxyphenylalkanoates, which in turn are converted, presumably by the PpsA-E synthase, to phenolphthiocerol derivatives. All the strains of Mycobacterium tuberculosis examined and deficient in the production of phenolphthiocerol derivatives are natural mutants with a frameshift mutation in pks15) [Mycobacterium tuberculosis]
Names used: PKS1 [Mycobacterium tuberculosis variant bovis, Mycobacterium tuberculosis]; Pks15 [Mycobacterium tuberculosis variant bovis, Mycobacterium tuberculosis]

Toopaang, W.; Phonghanpot, S.; Punya, J.; Panyasiri, C.; Klamchao, K.; Wasuwan, R.; Srisuksam, C.; Sangsrakru, D.; Sonthirod, C.; Tangphatsornruang, S.; Tanticharoen, M.; Amnuaykanjanasin, A. Targeted disruption of the polyketide synthase gene pks15 affects virulence against insects and phagocytic survival in the fungus Beauveria bassiana (2017), Fungal Biol., 121, 664-675 .
Organisms: Beauveria bassiana, Beauveria bassiana BCC2660
Protein: A0A1W5T7B8 [Beauveria bassiana, Beauveria bassiana BCC2660]
Function: malfunction (the Dpks15 mutant has a slight reduction in radial growth and produces fewer spores compared to wild-type. Insect bioassays indicate the DELTApks15 mutant to be significantly reduced in virulence against beet armyworms compared to wild-type, which can be partially accounted for by its markedly decreased ability to survive phagocytosis. Total haemocyte count decreases sharply by 50fold from days 1-3 post-inoculation in insects infected with wild-type, compared to a 5fold decrease in the DELTApks15 mutant. The mutant also produces 3fold fewer hemolymph hyphal bodies than the wild-type. In co-culture studies with amoebae that have phagocytic ability similar to that of insect haemocytes, the mortality rate of amoebae engulfing DELTApks15 decreases by 72% during 48 h, and DELTApks15 CFU decrease by 83% compared to co-culture with the wild-type. Thus, the DELTApks15 mutant has a reduced ability to cope with phagocytosis and highly reduced virulence in an insect host) [Beauveria bassiana]
Variants: the DELTApks15 mutant is disrupted by a single integration of the transformation cassette at the pks15 locus. Disruption vector construction and Agrobacterium tumefaciens strain EHA105-mediated transformation of Beauveria bassiana strain BCC2660, pks15 gene expression analysis in the disruptant mutant and in wild-type. Mutant DELTApks15 phenotype, overview [Beauveria bassiana]
Cloning: gene pks15, genetic structure, recombinant expression in Beauveria bassiana strain BCC2660 mutant DELTA pks15 [Beauveria bassiana]
Names used: Pks15 [Beauveria bassiana]; type I PKS [Beauveria bassiana]

Zenteno-Cuevas, R.; Hernandez-Morales, R.; Perez-Navarro, L.; Muniz-Salazar, R.; Santiago-Garcia, J. A rapid PCR assay to characterize the intact pks15/1 gene, a virulence marker in Mycobacterium tuberculosis (2016), J. Microbiol. Methods, 121, 33-35 .
Organisms: Mycobacterium tuberculosis, Mycobacterium tuberculosis H37Rv
Protein: pks15 (A5U6V5) [Mycobacterium tuberculosis, Mycobacterium tuberculosis H37Rv]
Substrates and products: development of a rapid PCR assay to characterize the intact pks15/1 gene, overview [Mycobacterium tuberculosis, Mycobacterium tuberculosis H37Rv]
Function: physiological function (the pks15/1 gene is a virulence marker in Mycobacterium tuberculosis) [Mycobacterium tuberculosis]
Cloning: gene pks15/1, DNA and amino acid sequence determination and analysis, PCR-based enzyme expression analysis [Mycobacterium tuberculosis]
Application: diagnostics (PCR-based enzyme expression analysis method development for the virulence marker gene pks15/1 in clinical isolates from sputum samples, overview) [Mycobacterium tuberculosis]
Names used: Pks15/1 [Mycobacterium tuberculosis]